SynGO synapse annotation of Rac1
Organism: Mus musculus
Type: Gene Ontology causal activity model
Rationale: Figure 3: immunogold EM imaging of Rac1 in mouse CA1 hippocampus showed localization to synaptic vesicle membranes and pre-/post-synaptic plasma membranes.. Experimental description: Results, Figure 3 legend: "Representative pre-embedding immunogold-labeled electron micrographs from 5- to 6-month-old mice in hippocampal CA1 for (C) Rac1 and (D) ArpC2." Antibody Anti-Rac1 (clone 102) (mouse monoclonal) BD Biosciences Cat# 610650; RRID:AB_397977

Annotated activities:
1. activity of Rac1 [electron microscopy, immunodetection assay: PMID 34269176]
   occurs in: synaptic vesicle membrane (part of hippocampal formation) [PMID 34269176]

Gene products: Rac1